Target: citron rho-interacting serine/threonine kinase
Class: enzyme
Family: Other DMPK family kinases
Genes: human CIT; mouse Cit; rat Cit

Ligands:
C3TD879 (inhibitor, inhibition; pKd 8.0; human; PMID 38330278)
C3TD879 (inhibitor, inhibition; pIC50 7.9; human; PMID 38330278)